A compound

Properties:
* Formula: C45H70N7O17P3S
* Exact mass: 1105.3762
* Mol weight: 1106.06

Reactions:
* this compound + Oxygen <=> (2E,6Z,9Z,12Z,15Z,18Z,21Z)-Tetracosaheptaenoyl-CoA + Hydrogen peroxide (R07934, EC 1.3.3.6)
* (9Z,12Z,15Z,18Z,21Z)-Tetracosapentaenoyl-CoA + 2 Ferrocytochrome b5 + Oxygen + 2 H+ <=> this compound + 2 Ferricytochrome b5 + 2 H2O (R11110, EC 1.14.19.3)

Pathways:
* Biosynthesis of unsaturated fatty acids (map01040)
* Metabolic pathways (map01100)
* Fatty acid metabolism (map01212)

Modules:
* beta-Oxidation, peroxisome, VLCFA (M00861)

Classification:
* Lipids > FA  Fatty acyls > FA07 Fatty esters > FA0705 Fatty acyl CoAs

This compound is (6Z,9Z,12Z,15Z,18Z,21Z)-Tetracosahexaenoyl-CoA.
KEGG compound C16168

Cross-references:
* PubChem: 47205478
* LIPIDMAPS: LMFA07050127
* NIKKAJI: J2.798.500I
